Curated chemical-gene interactions, Comparative Toxicogenomics Database
Organism: Mus musculus

The compound results in increased expression of protein:
- Cat (PMID 10946007)

Compound: 13-hydroperoxy-9,11-octadecadienoic acid (MeSH C038649)
